Batroxobin
organism not stated, Comparative Toxicogenomics Database, MeSH D012103

Effects on cell and tissue processes:
- aspalathin inhibits the reaction [Batroxobin results in increased blood coagulation, fibrin clot formation], in Plasma (PMID 25325928)
- Batroxobin results in increased blood coagulation, fibrin clot formation, in Plasma (PMID 25325928)
- nothofagin inhibits the reaction [Batroxobin results in increased blood coagulation, fibrin clot formation], in Plasma (PMID 25325928)
